# Pigt, phosphatidylinositol glycan anchor biosynthesis, class T (Mus musculus)

Lipid-related gene in the LIPID MAPS Proteome Database (LMP001711). Gene ID 78928. UniProt Q3U5R2.

Synonyms: 2510012P17Rik; 4930534E15Rik; CGI-06; NDAP; Ndap7
Map Location: 2 H3 2
GO process: attachment of GPI anchor to protein (IEA); neuron apoptotic process (IDA); neuron differentiation (IDA)
GO component: cytoplasm (IDA); cytoplasmic membrane-bounded vesicle (IDA); GPI-anchor transamidase complex (IEA)
Domains: GPI transamidase component PIG-T